Pathway figure: Disturbed Flow-Induced Endothelial Proatherogenic Signaling Via Regulating Post-Translational Modifications and Epigenetic Events
Paper: Disturbed Flow-Induced Endothelial Proatherogenic Signaling Via Regulating Post-Translational Modifications and Epigenetic Events. Kyung-Sun Heo, et al. Antioxid Redox Signal. 2016 Sep 1;25(7):435-450. PMC5076483, FIG. 2.

Caption: The scheme of the SUMOylation pathway and regulation of PKCζ to increase EC dysfunction by atheroprone flow. (A) Protein SUMOylation is achieved by a recycle system consisting of conjugation and deconjugation pathways (, , , ). SUMO proteins covalently modify certain residues of specific target substrates and change the function of these substrates. Both conjugation and deconjugation enzymes mediate a dynamic and reversible process of SUMOylation. First, the E1-activating enzymes, SAE1-SAE2 heterodimers, activate the mature form of SUMO (). SUMO is then transferred to Ubc9, an E2 conjugase, forming a thioester bond between Ubc9 and SUMO (). Last, SUMO E3 ligases, including a family of protein inhibitors such as activated STAT (PIAS1-4), regulate SUMO transfer to the target substrate containing the free ɛ-amino group of a lysine residue mediated by Ubc9 (). DeSUMOylation enzymes are also involved in the process of SUMOylation. SENPs (SENP1–7) catalyze the deconjugation of SUMOylated substrates or edit the SUMO precursor into a matured form, which terminates with a pair of glycine residues (, ). Reprinted and modified from Woo et al. (). (B) Atheroprone flow (d-flow) uniquely activates PKCζ, which increases PKCζ-PIAS4 binding at the SP-RING domain and PIAS4 SUMO E3 ligase activity, subsequently increasing p53 SUMOylation. PIAS, protein inhibitor of activated STAT; SAP, scaffold attachment factor-A/B, acinus, and PIAS domain; PINIT, Pro-Ile-Asn-Ile-Thr motif; SP-RING, Siz/PIAS-RING domain. Reprinted and modified from Abe and Berk (). EC, endothelial cell; SENPs, Sentrin/SUMO-specific proteases. To see this illustration in color, the reader is referred to the web version of this article at www.liebertpub.com/ars
